pyridoxal 5'-phosphate(2-) (Homo sapiens): relations recorded in Recon X
Pathway Commons derived these pairs by rule from the database's reactions. Any PMIDs belong to those reactions, and may not test the pair.

pyridoxal 5'-phosphate(2-) is produced from pyridoxal [PMID 10987144, 15249053]; pyridoxamine 5'-phosphate(1-) [PMID 6380540]; pyridoxine 5'-phosphate(2-) [PMID 1483038, 6380540, 15182361]; selenocysteine [PMID 1483038].
pyridoxal 5'-phosphate(2-) is used to produce pyridoxal [PMID 6380540, 14522954]; pyridoxamine 5'-phosphate(1-) [PMID 6380540]; pyridoxine 5'-phosphate(2-) [PMID 6380540, 15182361].
pyridoxal 5'-phosphate(2-) reacts with ammonium [PMID 6380540]; hydrogen peroxide [PMID 6380540, 15182361].